EC 2.7.7.104: 2-hydroxyethylphosphonate cytidylyltransferase

Reaction catalysed:
- 2-hydroxyethylphosphonate + CTP = cytidine 5'-{[hydroxy(2-hydroxyethyl)phosphonoyl]phosphate} + diphosphate
Comments:
- The enzyme, isolated from the bacterium Streptomyces wedmorensis, is involved in fosfomycin biosynthesis.
- The enzyme also is active as EC 5.4.2.9.
Class: Transferases (EC 2.-.-.-) > Transferring phosphorus-containing groups (EC 2.7.-.-) > Nucleotidyltransferases (EC 2.7.7.-)
Rhea reactions: 2-hydroxyethylphosphonate + CTP = cytidine 5'-{[hydroxy(2-hydroxyethyl)phosphonoyl]phosphate} + diphosphate (RHEA:63420)
Cofactors recorded on its proteins: a divalent metal cation (1)
Pathways recorded on its proteins:
- Antibiotic biosynthesis; fosfomycin biosynthesis (1)

Swiss-Prot proteins (1 in 1 organisms):
- Streptomyces wedmorensis: fom1 (P96074)
